Automatic matches of the figure's words to Homo sapiens gene names (unchecked): LBP, IFNG, TLR4, CD14, LY96, TRAF6, STAT1, MYD88

Caption: LPS, lipopolysaccharide; TLR4, toll-like receptor 4; iNOS, nitric oxide synthase; NF-ĸB, nuclear factor kappa B; CBP, CREB-binding protein; IRF-1, interferon regulatory factor 1; AP-1, activator protein 1; STAT1, Signal transducer and activator of transcription 1; Iĸ-B, inhibitor of kappa B; TRAF6, tumor necrosis factor receptor-associated factor 6; CD14, cluster of differentiation 14; LY96, lymphocyte antigen 96; IRAK, interleukin-1 receptor-associated kinase; MYD88, myeloid differentiation primary response 88; TAB1, transforming growth factor-beta-activated kinase 1-binding protein 1; p38MAPK, mitogen activated protein kinase p38; IFNγ, interferon gamma; JAK, Janus kinase; CALM, clathrin assembly lymphoid myeloid leukemia; NO, nitric oxide.
Paper: Evaluation of the immunobiological effects of a regenerative far-infrared heating system in pigs. Suji Kim, et al. J Vet Sci. 2019 Nov;20(6):e61. PMC6883191, F2
Pathway figure: Evaluation of the immunobiological effects of a regenerative far-infrared heating system in pigs
